# Rho GTPase-activating protein RGD1
KEGG ortholog K20643
Symbol: RGD1

Functional classification
  KEGG Orthology (KO) > Brite Hierarchies > Protein families: genetic information processing > Membrane trafficking
  Membrane trafficking > Endocytosis > Bin/Amphiphysin/Rvs (BAR) family proteins > F-BAR proteins
  Membrane trafficking > Others > Rho GTPase associated proteins > Rho GTPase-activating proteins

Genes in model organisms
  Saccharomyces cerevisiae (budding yeast): RGD1
  Schizosaccharomyces pombe (fission yeast): rga7

Cross-references
  GO: 0005096

References
  Doignon F et al. The yeast Rgd1p is a GTPase activating protein of the Rho3 and rho4 proteins. FEBS Lett 459:458-62 (1999) doi:10.1016/S0014-5793(99)01293-4
